Gambirtannine
KEGG compound C17533

[Properties]
* Formula: C21H18N2O2
* Exact mass: 330.1368
* Mol weight: 330.38

[Cross-references]
* PubChem: 96023878
* ChEBI: 81165
* NIKKAJI: J16.816E
